MNXR178949: TRANS-RXNBWI-115637.ce

Reaction: PMF [side 1] + a proteinogenic amino acid [side 1] = PMF [side 2] + a proteinogenic amino acid [side 2]
Mass and charge balanced. Transport between compartments.

The same reaction in each source database:
- ModelSEED rxn29668 (TRANS-RXNBWI-115637.ce): H+ [outside] + Amino-Acids-20 [outside] = H+ [inside] + Amino-Acids-20 [inside]
